L-methionine biosynthesis via de novo pathway in Paracoccus denitrificans (strain Pd 1222)

Class: Amino-acid biosynthesis

Sub-pathway: O-acetyl-L-homoserine from L-homoserine
Step 1 of 1: Homoserine O-acetyltransferase, gene metAA (Pden_4499), UniProt A1BAL9, EC 2.3.1.31
  L-homoserine + acetyl-CoA = O-acetyl-L-homoserine + CoA [RHEA:13701]
  Location: Cytoplasm
  Function: Transfers an acetyl group from acetyl-CoA to L-homoserine, forming acetyl-L-homoserine.
  Evidence for the pathway: by sequence model
